Concept of molecular network in schizophrenia
Schizophrenia shows a unique metabolomics signature in plasma. Y He, et al. Transl Psychiatry. 2012 Aug;2(8):e149. PMC3432190, F2

Concept of molecular network in schizophrenia. The network showed associations between the five candidate metabolites and the schizophrenia risk genes. For details, see . Node shaped as circle, square, octagon and diamond represent metabolite, enzyme, intermediate protein and schizophrenia risk gene, respectively. Nodes overlaid with a color key representing their major functions: arginine, glutamine metabolism process and nitrogen compound biosynthetic process (yellow); signaling pathway (blue); memory or learning (purple); proliferation, apoptosis and focal adhesion (gray).

Candidate Homo sapiens genes, from OCR of the figure and alias matching: EGFR, IL4, CDC42, HDC, KLF4, DDC, AKT1, PRKCA, DCK, CD4, ASL, ACTN4, VEGFA, SRC, ARF6, MYC, TH, EGF, NT5C2, PLD1, PLSCR1, GATM, TCF4, NOS3, FN1, PLD2, ARG1, PLA2G1B, PC, BDNF, NGF, ASS1, ODC1, SCGB1A1, COMT, ADH1A, PITPNA, ALDH18A1, LRAT, ALDH2, PTGS2, CAD, PRODH, PLCG1, ALDH4A1, NTRK3, POLR3C
